MNXR147764: 2,3-Dehydroacyl-CoA:1,2-diacylglycerol O-acyltransferase

Reaction: CoA (MNXM727276) + Triglyceride (MNXM732994) = 1,2-Diacyl-sn-glycerol (MNXM738571) + Dehydroacyl-CoA (MNXM741125)
Not balanced or not checked.
Compounds:
- CoA (MNXM727276; chebi:57287), C21H32N7O16P3S, charge -4, SMILES CC(C)(COP(=O)([O-])OP(=O)([O-])OC[C@H]1O[C@@H](N2C=NC3=C2N=CN=C3N)[C@H](O)[C@@H]1OP(=O)([O-])[O-])[C@@H](O)C(=O)NCCC(=O)NCCS
- Triglyceride (MNXM732994; seedM:cpd11677), C6H5O6*3, charge 0, SMILES [*]C(=O)OCC(COC([*])=O)OC([*])=O
- 1,2-Diacyl-sn-glycerol (MNXM738571; seedM:cpd11423), C5H6O5*2, charge 0, SMILES [*]C(=O)OCC(CO)OC([*])=O
- Dehydroacyl-CoA (MNXM741125; seedM:cpd11707), C24H33N7O17P3S*, charge -4, SMILES [*]/C=C/C(=O)SCCNC(=O)CCNC(=O)[C@H](O)C(C)(C)COP(=O)([O-])OP(=O)([O-])OC[C@H]1O[C@@H](N2C=NC3=C(N)N=CN=C32)[C@H](O)[C@@H]1OP(=O)([O-])[O-]
EC numbers: 2.3.1.20 (diacylglycerol O-acyltransferase)

The same reaction in each source database:
- ModelSEED rxn06223 (2,3-Dehydroacyl-CoA:1,2-diacylglycerol O-acyltransferase; R02694): 1,2-Diacyl-sn-glycerol + Dehydroacyl-CoA = CoA + Triglyceride
